Class: enzyme

Members:
- testis expressed 14, intercellular bridge forming factor: TEX14 (testis expressed 14, intercellular bridge forming factor)

Target family: NKF5 family